rel (ZFIN:ZDB-GENE-040718-255)
Organism: Danio rerio
Type: Gene Ontology causal activity model

Annotated activities:
- rel acts causally upstream of or within brain development [PMID 27699255]
- rel has protein heterodimerization activity [PMID 15169890]